1-Methyl-4-phenyl-1,2,3,6-tetrahydropyridine
organism not stated, Comparative Toxicogenomics Database, MeSH D015632

Interactions in context:
- ADCYAP1 results in decreased susceptibility to 1-Methyl-4-phenyl-1,2,3,6-tetrahydropyridine (PMID 29604313)
- CX3CR1 protein affects the susceptibility to 1-Methyl-4-phenyl-1,2,3,6-tetrahydropyridine (PMID 18410508)
- MAOA protein results in increased metabolism of 1-Methyl-4-phenyl-1,2,3,6-tetrahydropyridine (PMID 21696156)
- MAOB protein results in increased susceptibility to 1-Methyl-4-phenyl-1,2,3,6-tetrahydropyridine (PMID 19647008)
- [Selegiline results in decreased activity of MAOB protein] which results in decreased metabolism of 1-Methyl-4-phenyl-1,2,3,6-tetrahydropyridine (PMID 16099847)
- [[Selegiline results in decreased activity of MAOB protein] which results in decreased metabolism of 1-Methyl-4-phenyl-1,2,3,6-tetrahydropyridine] which results in decreased chemical synthesis of 1-Methyl-4-phenylpyridinium (PMID 16099847)
- PARK7 protein results in decreased susceptibility to 1-Methyl-4-phenyl-1,2,3,6-tetrahydropyridine (PMID 22043175)
- PINK1 protein results in decreased susceptibility to 1-Methyl-4-phenyl-1,2,3,6-tetrahydropyridine (PMID 22043175)
- PRKN mutant form results in increased susceptibility to 1-Methyl-4-phenyl-1,2,3,6-tetrahydropyridine (PMID 25447324)
- PRKN protein results in decreased susceptibility to 1-Methyl-4-phenyl-1,2,3,6-tetrahydropyridine (PMID 22043175)
- VIP protein results in decreased susceptibility to 1-Methyl-4-phenyl-1,2,3,6-tetrahydropyridine (PMID 12626429)

Effects on cell and tissue processes:
- 1-Methyl-4-phenyl-1,2,3,6-tetrahydropyridine results in increased positive regulation of neuron death, in Dopaminergic Neurons (PMID 25631236)
